A pathway in Bos taurus.

How the pathway is wired:
- Heteromeric G-protein -> IP3 (dashed line)
- IP3 -> [Phosphatidylinositol signaling system] (dashed line)
- IP3 -> Ca²⁺
- Ca²⁺ -> (RASGRP4, RASGRP1, RASGRF2, RASGRP2, RASGRP3, RASGRF1)
- Ca²⁺ -> (PPP3CB, PPP3CC, PPP3R2, PPP3CA, PPP3R1) (dashed line)
- (RASGRP4, RASGRP1, RASGRF2, RASGRP2, RASGRP3, RASGRF1) -> (RRAS {P}, HRAS {P}, RRAS2 {P}, MRAS {P}, NRAS {P}, KRAS {P})
- (RRAS {P}, HRAS {P}, RRAS2 {P}, MRAS {P}, NRAS {P}, KRAS {P}) -> MOS:BRAF:RAF1 {P} complex
- MOS:BRAF:RAF1 {P} complex -> (MAP2K1 {P at Ser222, P at Ser218}, MAP2K2 {P at Ser226, P at Ser222})
- (MAP2K1 {P at Ser222, P at Ser218}, MAP2K2 {P at Ser226, P at Ser222}) -> (MAPK1 {P at Thr185, P at Tyr187}, MAPK3 {P at Thr202, P at Tyr204})
- (MAPK1 {P at Thr185, P at Tyr187}, MAPK3 {P at Thr202, P at Tyr204}) -> MAPT {P}
- (MAPK1 {P at Thr185, P at Tyr187}, MAPK3 {P at Thr202, P at Tyr204}) -> (PLA2G4D {P}, PLA2G4C {P}, PLA2G4A {P}, PLA2G4F {P}, PLA2G4B {P}, PLA2G4E {P})
- (MAPK1 {P at Thr185, P at Tyr187}, MAPK3 {P at Thr202, P at Tyr204}) -> (RPS6KA3 {P}, MKNK1 {P}, MKNK2 {P})
- (MAPK1 {P at Thr185, P at Tyr187}, MAPK3 {P at Thr202, P at Tyr204}) -> ELK4 {P}
- ELK4 {P} is linked to SRF
- SRF drives transcription or translation of FOS
- FOS drives transcription or translation of Proliferation, differentiation
- (PPP3CB, PPP3CC, PPP3R2, PPP3CA, PPP3R1) -> NFATC1 {P}
- cAMP -> PRKACA:PRKACB:PRKACG complex
- cAMP -> RAPGEF2
- RAPGEF2 -> (RRAS {P}, HRAS {P}, RRAS2 {P}, MRAS {P}, NRAS {P}, KRAS {P})
- Ca²⁺ -> Ca²⁺ (catalysed by Calcium channels)
- DAG -> (PRKCD, PRKCG, PRKCA)
- (PRKCD, PRKCG, PRKCA) -> MOS:BRAF:RAF1 {P} complex
- (PRKCD, PRKCG, PRKCA) -> (RRAS {P}, HRAS {P}, RRAS2 {P}, MRAS {P}, NRAS {P}, KRAS {P})
- PRKACA -> (RAP1A {P}, RAP1B {P at Ser179})
- (RAP1A {P}, RAP1B {P at Ser179}) -> BRAF
- BDNF binds (NTRK1, NTRK2)
- (NTRK1, NTRK2) is linked to GRB2
- GRB2 -> (RRAS {P}, HRAS {P}, RRAS2 {P}, MRAS {P}, NRAS {P}, KRAS {P}) (catalysed by (SOS2 (L2HGDH), SOS1))
- MKNK1 {P} -> ATF4 {P}
- EGF binds EGFR
- EGFR is linked to GRB2
- ELK1 {P at Ser389, P at Ser383, P at Ser324} is linked to SRF
- Fibroblast growth factors binds (FGFR1, FGFR2, FGFR3, FGFR4)
- (FGFR1, FGFR2, FGFR3, FGFR4) is linked to GRB2
- PTP (PTPN7, PTPRR, PTPN5, DUSP3) -| JNK (MAPK9 {P}, MAPK10 {P}, MAPK8 {P})
- PTP (PTPN7, PTPRR, PTPN5, DUSP3) -| p38 (MAPK14 {P}, MAPK12 {P}, MAPK13 {P}, MAPK11 {P})
- JNK (MAPK9 {P}, MAPK10 {P}, MAPK8 {P}) -| NFATC1 {P}
- JNK (MAPK9 {P}, MAPK10 {P}, MAPK8 {P}) -> JUN {P at Ser73, P at Ser63}:JUND {P} complex
- JNK (MAPK9 {P}, MAPK10 {P}, MAPK8 {P}) -> (ATF2 {P}, ELK1 {P}, TP53 {P})
- JUN {P at Ser73, P at Ser63}:JUND {P} complex drives transcription or translation of Proliferation, differentiation, inflammation ([Apoptosis])
- p38 (MAPK14 {P}, MAPK12 {P}, MAPK13 {P}, MAPK11 {P}) -> (ATF2 {P}, ELK1 {P}, TP53 {P})
- p38 (MAPK14 {P}, MAPK12 {P}, MAPK13 {P}, MAPK11 {P}) -> (MEF2C {P}, MAX {P}, ELK4 {P}, DDIT3 {P})
- p38 (MAPK14 {P}, MAPK12 {P}, MAPK13 {P}, MAPK11 {P}) -> RPS6KA5 {P}
- (MEF2C {P}, MAX {P}, ELK4 {P}, DDIT3 {P}) drives transcription or translation of Proliferation, differentiation, inflammation ([Apoptosis])
- PTPRR -| (MAPK1 {P at Thr185, P at Tyr187}, MAPK3 {P at Thr202, P at Tyr204})
- (NF1, RASA1) -| (RRAS {P}, HRAS {P}, RRAS2 {P}, MRAS {P}, NRAS {P}, KRAS {P})
- (PDGFB, PDGFA) binds PDGFRB
- PDGFRB is linked to GRB2
- MKP (DUSP1, DUSP10, DUSP4, DUSP8, DUSP7, DUSP9, DUSP2, DUSP16, DUSP6) -| (MAPK1 {P at Thr185, P at Tyr187}, MAPK3 {P at Thr202, P at Tyr204})
- MKP (DUSP1, DUSP10, DUSP4, DUSP8, DUSP7, DUSP9, DUSP2, DUSP16, DUSP6) -| MAPK13 {P}
- (GNA12, GNG12) -> RASA2
- RASA2 -| (RRAS {P}, HRAS {P}, RRAS2 {P}, MRAS {P}, NRAS {P}, KRAS {P})
- MAP3K8 -> (MAP2K1 {P at Ser222, P at Ser218}, MAP2K2 {P at Ser226, P at Ser222})
- LRRK2 stimulates MAP2K4 {P} (PMID 22539006)
- MAP2K4 {P} -> JNK (MAPK9 {P}, MAPK10 {P}, MAPK8 {P})
- MAP4K3 -> MAP3K1 {P}
- MAP3K1 {P} -> MAP2K4 {P}
- MAP4K4 -> MAP3K1 {P}
- MAP4K1 -> MAP3K11 {P}
- MAP3K11 {P} -> MAP2K7 {P}
- MAP2K7 {P} -> JNK (MAPK9 {P}, MAPK10 {P}, MAPK8 {P})
- (RAC2, RAC1, CDC42, RAC3) -> MAP3K1 {P}
- (RAC2, RAC1, CDC42, RAC3) -> (PAK2, PAK1)
- PAK1 -> MAP3K2 {P}
- (HSPA8, HSPA6, HSPA1A, HSPA1L, HSPA2) -| JNK (MAPK9 {P}, MAPK10 {P}, MAPK8 {P})
- TP53 {P} -> [p53 signaling pathway]
- (AKT3, AKT2, AKT1) -| MAP2K4 {P}
- (AKT3, AKT2, AKT1) -| MAP3K5 {P}
- MAP3K5 {P} -> (MAP2K3 {P}, MAP2K6 {P})
- (MAP2K3 {P}, MAP2K6 {P}) -> MAPK12 {P}
- PPM1A -| MAP2K7 {P}
- PPM1A -| (MAP2K3 {P}, MAP2K6 {P})
- TNF binds TNFRSF1A
- (IL1A, IL1B) binds IL1R2
- (IL1R1, IL1R2) -> CASP3
- (IL1R1, IL1R2) -> TRAF2
- (IL1R1, IL1R2) -> MAP3K7IP1 (TAB1) (dashed line)
- (IL1R1, IL1R2) -> TRAF6 (dashed line)
- CASP3 -> MAP3K1 {P}
- CASP3 -> (PAK2, PAK1)
- CASP3 -> (STK4, STK3)
- TRAF2 -> MAP3K1 {P}
- TRAF2 -> MAP4K2
- TRAF2 -> MAP3K5 {P}
- MAP3K7IP1 (TAB1) -> MAP3K7 {P}
- MAP3K7 {P} -> (IKBKG, IKBKB {P at Ser181, P at Ser177}, MAP3K14, CHUK {P at Thr23})
- MAP3K7 {P} -> NLK {P}
- (IKBKG, IKBKB {P at Ser181, P at Ser177}, MAP3K14, CHUK {P at Thr23}) -> (NFKB1, NFKB2, RELA, RELB) (dashed line)
- (NFKB1, NFKB2, RELA, RELB) -> Proliferation, inflammation, anti-apoptosis (dashed line)
- NLK {P} -> [Wnt signaling pathway] (dashed line)
- TRAF6 is linked to TAB2
- TRAF6 is linked to ECSIT
- TAB2 -> MAP3K7 {P}
- FASLG binds FAS
- FAS -> DAXX
- DAXX -> MAP3K5 {P}
- (PPP5C, PPP5D1) -| MAP3K5 {P}
- (TGFB1, TGFB2, TGFB3) binds (TGFBR1, TGFBR2)
- (TGFBR1, TGFBR2) -> DAXX
- LPS binds CD14
- CD14 -> MAP3K7IP1 (TAB1) (dashed line)
- PPM1B -| MAP3K7 {P}
- (MAPKAPK2 {P}, CDC25B {P}, MAPKAPK5 {P}, RPS6KA5 {P}, RPS6KA4 {P}, MAPKAPK3 {P}) -> HSPB1 {P}
- (MAPKAPK2 {P}, CDC25B {P}, MAPKAPK5 {P}, RPS6KA5 {P}, RPS6KA4 {P}, MAPKAPK3 {P}) -> ATF4 {P}
- DNA damage -> GADD45A (dashed line)
- GADD45A -> MAP3K4 (PMID 17726008)
- Serum, EGF, reactive oxygen species. or Srk tyrokinase downstream -> MAP2K5 (dashed line)
- MAP2K5 -> MAPK7 {P}
- MAPK7 {P} -> NR4A1 {P}
- NR4A1 {P} drives transcription or translation of Proliferation, differentiation

Also drawn, without a connecting line: (CRK, CRKL); (ARRB2, ARRB1); STMN1 {P}; FGF8; FGF4; FGF20; FGF9; FGF1; FGF21; FGF10; FGF2; FGF22; FGF11; FGF3; FGF23; NGF; FGF12; FGF18; FGF13; FGF5; FGF17; NTF3; FGF14; FGF6; FGF16; NTF4; LAMTOR3; FGF7; FGF19; MAPK8IP3; MAP3K13; MAP3K12; MAP3K20; MAP3K6

Members (242): TRAF6, MEF2C, SRF, RPS6KA3, MAP2K3, ELK4, RAP1A, CRK, IL1A, PDGFB, AKT3, ECSIT, MAP3K13, RASGRP4, MAP3K7, MAPK9, GRB2, MKNK1, DUSP1, STMN1, ELK1, EGFR, PPP3CB, PPP3CC, MAP4K1, NFATC1, ARRB2, MAPT, RASGRP1, RAP1B, CD14, IKBKG, BDNF, DAXX, MAPK10, TNF, MOS, STK4, MAPK14, IKBKB, ARRB1, LRRK2, CASP3, FLNA, PRKACA, MAPKAPK2, TNFRSF1A, MAP3K14, HSPB1, MAP3K20, GNA12, TGFB1, MAP3K1, MAP3K2, MAX, DUSP10, RASGRF2, MAP4K4, PDGFRB, TAB1, MAP3K4, GADD45A, MAP2K5, CDC25B, IL1R1, RAC2, PRKCD, PPP5C, MAP2K1, RAC1, PTPN7, IL1R2, TAB2, TGFBR1, MAPK1, PTPRR, PTPN5, PLA2G4D, BRAF, NTRK1, ATF2, MAP2K4, FOS, PRKCG, MYC, L2HGDH, TGFB2, MAPK7, DUSP4, CACNG3, HSPA8, MAPK12, MAPK8IP1, PPM1A, IL1B, TRAF2, MAPK13, TAOK1, MAP2K6, DUSP8, AKT2, MAPKAPK5, RASA2, DUSP7, PPP3R2, FGFR1, TGFB3, PPP3CA, EGF, DDIT3, MAP3K6, MAP3K8, NGF, CRKL, TAOK2, MAPK3, MAPK8, NR4A1, PRKCA, ATF4, NTF4, PDGFA, NTRK2, FASLG, PPM1B, FGFR2, CDC42, FGFR3, LAMTOR3, FGFR4, JUN, SOS1, JUND, RRAS, HRAS, RPS6KA5, MAP3K12, TP53, RRAS2, NFKB1, GNG12, NF1, RASGRP2, AKT1, RASGRP3, RASA1, RASGRF1, HSPA6, NTF3, RAPGEF2, PRKACB, HSPA1A, STK3, DUSP3, MAP4K3, CHUK, TGFBR2, NFKB2, MAP4K2, RELA, MAP2K7, RELB, PPP3R1, DUSP9, NLK, DUSP2, DUSP16, FAS, MKNK2, PLA2G4A, NFATC3, MAP3K5, MAP3K11, TAOK3, DUSP6, MAP2K2, MAPK11, RPS6KA4, MAPKAPK3, RAC3, MAPK8IP2, MAPK8IP3, FLNB, FLNC, HSPA1L, HSPA2, MRAS, NRAS, KRAS, RAF1, PLA2G4F, PLA2G4B, PLA2G4E, CACNG2, CACNG5, CACNG4, CACNA2D3, CACNG8, CACNG7, CACNG6, CACNA1A, CACNA1B, CACNA1C, CACNA1D, CACNA1E, CACNA1F, CACNA1S, CACNA2D1, CACNB1, CACNB2, CACNB3, CACNB4, CACNG1, CACNA1I, CACNA1H, CACNA1G, CACNA2D2, CACNA2D4, FGF4, FGF1, FGF2, FGF3, FGF5, FGF6, FGF7, FGF8, FGF9, FGF10, FGF11, FGF12, FGF13, FGF14, FGF20, FGF21, FGF22, FGF23, FGF18, FGF17, FGF16, FGF19, PAK2, PAK1

Compounds: LPS, IP3, Ca²⁺, cAMP, DAG

Pathway name: MAPK signaling pathway
Bos taurus pathway, WikiPathways WP998
This pathway was inferred from Homo sapiens pathway WP382 (r95114)] with a 95.0% conversion rate.
Classified as: mitogen activated protein kinase signaling pathway

The mitogen-activated protein kinase (MAPK) cascade is a highly conserved module that is involved in various cellular functions, including cell proliferation, differentiation and migration. Mammals express at least four distinctly regulated groups of MAPKs, extracellular signal-related kinases (ERK)-1/2, Jun amino-terminal kinases (JNK1/2/3), p38 proteins (p38alpha/beta/gamma/delta) and ERK5, that are activated by specific MAPKKs: MEK1/2 for ERK1/2, MKK3/6 for the p38, MKK4/7 (JNKK1/2) for the JNKs, and MEK5 for ERK5. Each MAPKK, however, can be activated by more than one MAPKKK, increasing the complexity and diversity of MAPK signalling. Presumably each MAPKKK confers responsiveness to distinct stimuli. For example, activation of ERK1/2 by growth factors depends on the MAPKKK c-Raf, but other MAPKKKs may activate ERK1/2 in response to pro-inflammatory stimuli.

Source: KEGG

Linked pathways: Wnt signaling pathway; Apoptosis; Cell cycle; p53 signaling pathway; Phosphatidylinositol signaling system
Diagram labels: Legend; Activating mutation; Fibroblast growth factors; Classical MAP kinase Pathway; Scaffold; JNK & p38 MAP kinase pathway; ERK5 pathway
References:
- Takeda K et al. (2002) Neuronal p38 MAPK signalling: an emerging regulator of cell fate and function in the nervous system. Genes Cells. PMID 12390245
- Chen CY et al. (2012) (G2019S) LRRK2 activates MKK4-JNK pathway and causes degeneration of SN dopaminergic neurons in a transgenic mouse model of PD. Cell Death Differ. PMID 22539006
- Tanoue T et al. (2002) Docking interactions in the mitogen-activated protein kinase cascades. Pharmacol Ther. PMID 12191611
- Harper SJ et al. (2001) Signalling for survival and death in neurones: the role of stress-activated kinases, JNK and p38. Cell Signal. PMID 11369511
- Zhu X et al. (2002) The role of mitogen-activated protein kinase pathways in Alzheimer's disease. Neurosignals. PMID 12566928
- Huang EJ et al. (2003) Trk receptors: roles in neuronal signal transduction. Annu Rev Biochem. PMID 12676795
- Cho H et al. (2003) Silica induces nuclear factor-kappaB activation through TAK1 and NIK in Rat2 cell line. Toxicol Lett. PMID 12849693
- Chen Z et al. (2001) MAP kinases. Chem Rev. PMID 11749383
- Dent P et al. (2003) MAPK pathways in radiation responses. Oncogene. PMID 12947395
- Abell AN et al. (2007) MEKK4 stimulation of p38 and JNK activity is negatively regulated by GSK3beta. J Biol Chem. PMID 17726008
- Yang SH et al. (2003) Transcriptional regulation by the MAP kinase signaling cascades. Gene. PMID 14597384